# References for The Organo Anion Transporter (OAT) Family (TC 2.A.60)

Hong M. (2014). Critical domains within the sequence of human organic anion transporting polypeptides. Curr Drug Metab. 15(3):265-70.
Abdullahi, W., T.P. Davis, and P.T. Ronaldson. (2017). Functional Expression of P-glycoprotein and Organic Anion Transporting Polypeptides at the Blood-Brain Barrier: Understanding Transport Mechanisms for Improved CNS Drug Delivery? AAPS J 19: 931-939.
Abe, T., M. Kakyo, H. Sakagami, T. Tokui, T. Nishio, M. Tanemoto, H. Nomura, S.C. Hebert, S. Matsuno, H. Kondo, and H. Yawo. (1998). Molecular characterization and tissue distribution of a new organic anion transporter subtype (Oatp3) that transports thyroid hormones and taurocholate and comparison with Oatp2. J. Biol. Chem. 273: 22395-22401.
Abe, T., M. Kakyo, T. Tokui, R. Nakagomi, T. Nishio, D. Nakai, H. Nomura, M. Unno, M. Suzuki, T. Naitoh, S. Matsuno, and H. Yawo. (1999). Identification of a novel gene family encoding human liver-specific organic anion transporter LST-1. J. Biol. Chem. 274: 17159-17163.
Anderson, L.L., M.G. Etchart, L. MacNair, M.H. Land, I.A. Mosesova, M.O. Bonn-Miller, and J.C. Arnold. (2022). Screening of Three Commercial Cannabis-Based Products on ATP-Binding Cassette and Solute-Carrier Transporter Function. Cannabis Cannabinoid Res 7: 304-317.
Arakawa, H., Y. Shirasaka, M. Haga, T. Nakanishi, and I. Tamai. (2012). Active intestinal absorption of fluoroquinolone antibacterial agent ciprofloxacin by organic anion transporting polypeptide, Oatp1a5. Biopharm Drug Dispos 33: 332-341.
Bernal J., Guadano-Ferraz A. and Morte B. (2015). Thyroid hormone transporters--functions and clinical implications. Nat Rev Endocrinol. 11(7):406-17.
Bian, J., M. Jin, M. Yue, M. Wang, H. Zhang, and C. Gui. (2016). Tryptophan Residue Located at the Middle of Putative Transmembrane Domain 11 Is Critical for the Function of Organic Anion Transporting Polypeptide 2B1. Mol Pharm. [Epub: Ahead of Print]
Brennan, B.J., A. Poirier, S. Moreira, P.N. Morcos, P. Goelzer, R. Portmann, J. Asthappan, C. Funk, and P.F. Smith. (2015). Characterization of the transmembrane transport and absolute bioavailability of the HCV protease inhibitor danoprevir. Clin Pharmacokinet 54: 537-549.
Briz, O., M.R. Romero, P. Martinez-Becerra, R.I. Macias, M.J. Perez, F. Jimenez, F.G. San Martin, and J.J. Marin. (2006). OATP8/1B3-mediated cotransport of bile acids and glutathione: an export pathway for organic anions from hepatocytes? J. Biol. Chem. 281: 30326-30335.
Cai, S.Y., W. Wang, C.J. Soroka, N. Ballatori, and J.L. Boyer. (2002). An evolutionarily ancient Oatp: insights into conserved functional domains of these proteins. Am. J. Physiol. Gastrointest Liver Physiol 282: G702-710.
Chahine, S., S. Seabrooke, and M.J. O'Donnell. (2012). Effects of genetic knock-down of organic anion transporter genes on secretion of fluorescent organic ions by Malpighian tubules of Drosophila melanogaster. Arch Insect Biochem Physiol 81: 228-240.
Chan, B.S., J.A. Satriano, M. Pucci, and V.L. Schuster. (1998). Mechanism of prostaglandin E2 transport across the plasma membrane of HeLa cells and Xenopus oocytes expressing the prostaglandin transporter "PGT". J. Biol. Chem. 273: 6689-6697.
Chen, Z., R.P. Peeters, W. Flach, L.J. de Rooij, S. Yildiz, A. Teumer, M. Nauck, R.B.T.M. Sterenborg, J.H.W. Rutten, M. Medici, W. Edward Visser, and M.E. Meima. (2023). Novel (sulfated) thyroid hormone transporters in the solute carrier 22 family. Eur Thyroid J 12:.
Chi Y. and Schuster VL. (2010). The prostaglandin transporter PGT transports PGH(2). Biochem Biophys Res Commun. 395(2):168-72.
Cho, H., N.K. Hong, and Y.T. Chang. (2024). Novel Fluorescent Strategy for Discriminating T and B Lymphocytes Using Transport System. Pharmaceutics 16:.
Cui, Y., J. König, I. Leier, U. Buchholz, and D. Keppler. (2001). Hepatic uptake of bilirubin and its conjugates by the human organic anion transporter SLC21A6. J. Biol. Chem. 276: 9626-9630.
DeGorter, M.K., R.H. Ho, B.F. Leake, R.G. Tirona, and R.B. Kim. (2012). Interaction of three regiospecific amino acid residues is required for OATP1B1 gain of OATP1B3 substrate specificity. Mol Pharm 9: 986-995.
Dragojević, J., P. Marić, J. Lončar, M. Popović, I. Mihaljević, and T. Smital. (2020). Environmental contaminants modulate transport activity of zebrafish organic anion transporters Oat1 and Oat3. Comp Biochem Physiol C Toxicol Pharmacol 231: 108742. [Epub: Ahead of Print]
Eraly, S.A., J.C. Monte, and S.K. Nigam. (2004). Novel slc22 transporter homologs in fly, worm, and human clarify the phylogeny of organic anion and cation transporters. Physiol Genomics 18: 12-24.
Fang, Z., J. Huang, J. Chen, S. Xu, Z. Xiang, and M. Hong. (2018). Transmembrane domain 1 of human organic anion transporting polypeptide 2B1 is essential for transporter function and stability. Mol Pharmacol. [Epub: Ahead of Print]
Fujioka, K., M.I. Fekry, J.M. Rumsey, T. Steiner, D. Thompson, and S.A. Mousa. (2023). Preclinical assessment of drug-drug interaction of fb-PMT, a novel anti-cancer thyrointegrin αvβ3 antagonist. Clin Transl Sci 16: 987-1001.
Geyer, J., B. Döring, K. Failing, and E. Petzinger. (2004). Molecular cloning and functional characterization of the bovine (Bos taurus) organic anion transporting polypeptide Oatp1a2 (Slco1a2). Comp Biochem Physiol B Biochem Mol Biol 137: 317-329.
Gruetz, M., H. Sticht, H. Glaeser, M.F. Fromm, and J. König. (2016). Analysis of amino acid residues in the predicted transmembrane pore influencing transport kinetics of the hepatic drug transporter organic anion transporting polypeptide 1B1 (OATP1B1). Biochim. Biophys. Acta. 1858: 2894-2902. [Epub: Ahead of Print]
Gui, C. and B. Hagenbuch. (2008). Amino acid residues in transmembrane domain 10 of organic anion transporting polypeptide 1B3 are critical for cholecystokinin octapeptide transport. Biochemistry 47: 9090-9097.
Haberkorn, B., S. Oswald, N. Kehl, A. Gessner, R.V. Taudte, J.P. Dobert, F. Zunke, M.F. Fromm, and J. König. (2022). Mol Pharmacol. [Epub: Ahead of Print]
Hagenbuch, B. (1997). Molecular properties of hepatic uptake systems for bile acids and organic acids. J. Membr. Biol. 160: 1-8.
Hagenbuch, B. and B. Stieger. (2013). The SLCO (former SLC21) superfamily of transporters. Mol Aspects Med 34: 396-412.
Hagenbuch, B. and C. Gui. (2008). Xenobiotic transporters of the human organic anion transporting polypeptides (OATP) family. Xenobiotica 38: 778-801.
Hagenbuch, B. and P.J. Meier. (2003). The superfamily of organic anion transporting polypeptides. Biochim. Biophys. Acta 1609: 1-18.
Hakes, D.J. and R. Berezney. (1991). Molecular cloning of matrin F/G: a DNA binding protein of the nuclear matrix that contains putative zinc finger motifs. Proc. Natl. Acad. Sci. USA 88: 6186-6190.
Häkkinen, K., W. Kiander, H. Kidron, M. Lähteenvuo, L. Urpa, J. Lintunen, K.S. Vellonen, S. Auriola, M. Holm, K. Lahdensuo, O. Kampman, E. Isometsä, T. Kieseppä, J. Lönnqvist, J. Suvisaari, J. Hietala, J. Tiihonen, A. Palotie, A.V. Ahola-Olli, and M. Niemi. (2023). Functional Characterization of Six (OATP1B1) Variants Observed in Finnish Individuals with a Psychotic Disorder. Mol Pharm 20: 1500-1508.
Han, W., Z. Bo, T. Liang, H. Liu, L. Li, Z. Guo, R. Huan, B. Hagenbuch, and C. Gui. (2024). G45 and V386 in Transmembrane Domains 1 and 8 Are Critical for the Activation of OATP1B3-Mediated E17βG Uptake by Clotrimazole. Mol Pharm 21: 854-863.
Herfindal, L., C. Krakstad, L. Myhren, H. Hagland, R. Kopperud, K. Teigen, F. Schwede, R. Kleppe, and S.O. Døskeland. (2014). Introduction of Aromatic Ring-Containing Substituents in Cyclic Nucleotides Is Associated with Inhibition of Toxin Uptake by the Hepatocyte Transporters OATP 1B1 and 1B3. PLoS One 9: e94926.
Hogg K., Thomas J., Ashford D., Cartwright J., Coldwell R., Weston DJ., Pillmoor J., Surry D. and O'Toole P. (2015). Quantification of proteins by flow cytometry: Quantification of human hepatic transporter P-gp and OATP1B1 using flow cytometry and mass spectrometry. Methods. 82:38-46.
Hong W., Wu Z., Fang Z., Huang J., Huang H. and Hong M. (2015). Amino Acid Residues in the Putative Transmembrane Domain 11 of Human Organic Anion Transporting Polypeptide 1B1 Dictate Transporter Substrate Binding, Stability, and Trafficking. Mol Pharm. 12(12):4270-6.
Hosotani, R., W. Inoue, T. Takemiya, K. Yamagata, S. Kobayashi, and K. Matsumura. (2015). Prostaglandin transporter in the rat brain: its localization and induction by lipopolysaccharide. Temperature (Austin) 2: 425-434.
Huang J., Li N., Hong W., Zhan K., Yu X., Huang H. and Hong M. (2013). Conserved tryptophan residues within putative transmembrane domain 6 affect transport function of organic anion transporting polypeptide 1B1. Mol Pharmacol. 84(4):521-7.
Hussner, J., A. Foletti, I. Seibert, A. Fuchs, E. Schuler, V. Malagnino, M. Grube, and H.E. Meyer Zu Schwabedissen. (2021). Differences in transport function of the human and rat orthologue of the Organic Anion Transporting Polypeptide 2B1 (OATP2B1). Drug Metab Pharmacokinet 41: 100418. [Epub: Ahead of Print]
Jacquemin, E., B. Hagenbuch, B. Stieger, A.W. Wolkoff, and P.J. Meier. (1994). Expression cloning of a rat liver Na(+)-independent organic anion transporter. Proc. Natl. Acad. Sci. USA 91: 133-137.
Jetter, A. and G.A. Kullak-Ublick. (2019). Drugs and hepatic transporters: A review. Pharmacol Res. [Epub: Ahead of Print]
Jimbo, K., T. Okuno, R. Ohgaki, K. Nishikubo, Y. Kitamura, Y. Sakurai, L. Quan, H. Shoji, Y. Kanai, T. Shimizu, and T. Yokomizo. (2020). A novel mutation in the SLCO2A1 gene, encoding a prostaglandin transporter, induces chronic enteropathy. PLoS One 15: e0241869.
Jin, H., B. Wang, J. Hou, T. Ma, D. Qiao, Y. Miao, J. Ding, and X. Han. (2019). The mechanism of Oatp1a5-mediated microcystin-leucine arginine entering into GnRH neurons. Ecotoxicol Environ Saf 184: 109614. [Epub: Ahead of Print]
Kanai, N., R. Lu, J.A. Satriano, Y. Bao, A.W. Wolkoff, and V.L. Schuster. (1995). Identification and characterization of a prostaglandin transporter. Science 268: 866-869.
Kiander, W., K.S. Vellonen, M.M. Malinen, M. Gynther, M. Hagström, M. Bhattacharya, S. Auriola, J.B. Koenderink, and H. Kidron. (2021). The Effect of Single Nucleotide Variations in the Transmembrane Domain of OATP1B1 on in vitro Functionality. Pharm Res 38: 1663-1675.
Kinne, A., R. Schülein, and G. Krause. (2011). Primary and secondary thyroid hormone transporters. Thyroid Res 4Suppl1: S7.
Lane, T.R., F. Urbina, X. Zhang, M. Fye, J. Gerlach, S.H. Wright, and S. Ekins. (2022). Machine Learning Models Identify New Inhibitors for Human OATP1B1. Mol Pharm. [Epub: Ahead of Print]
Li, N., W. Hong, H. Huang, H. Lu, G. Lin, and M. Hong. (2012). Identification of Amino Acids Essential for Estrone-3-Sulfate Transport within Transmembrane Domain 2 of Organic Anion Transporting Polypeptide 1B1. PLoS One 7: e36647.
Li, T.T., J.X. An, J.Y. Xu, and B.G. Tuo. (2019). Overview of organic anion transporters and organic anion transporter polypeptides and their roles in the liver. World J Clin Cases 7: 3915-3933.
Li, W., R.W. Sparidans, Y. Wang, M.L.F. Martins, D.R. de Waart, O. van Tellingen, J.Y. Song, M.C. Lebre, S. van Hoppe, E. Wagenaar, J.H. Beijnen, and A.H. Schinkel. (2024). Interplay of OATP1A/1B/2B1 uptake transporters and ABCB1 and ABCG2 efflux transporters in the handling of bilirubin and drugs. Biomed Pharmacother 175: 116644.
Liu, H., L. Li, T. Liang, R. Huan, B. Hagenbuch, and C. Gui. (2024). Molecular Mechanisms for the Selective Transport of Dichlorofluorescein by Human Organic Anion Transporting Polypeptide 1B1. Drug Metab Dispos 52: 1323-1331.
Liu, S., T. Peng, Z. Wang, Y. Li, H. Zhang, and C. Gui. (2021). Effect of rare coding variants of charged amino acid residues on the function of human organic anion transporting polypeptide 1B3 (SLCO1B3). Biochem. Biophys. Res. Commun. 557: 1-7. [Epub: Ahead of Print]
Lofthouse EM., Brooks S., Cleal JK., Hanson MA., Poore KR., O'Kelly IM. and Lewis RM. (2015). Glutamate cycling may drive organic anion transport on the basal membrane of human placental syncytiotrophoblast. J Physiol. 593(20):4549-59.
Maeda, T., K. Takahashi, N. Ohtsu, T. Oguma, T. Ohnishi, R. Atsumi, and I. Tamai. (2007). Identification of influx transporter for the quinolone antibacterial agent levofloxacin. Mol. Pharm. 4: 85-94.
Malagnino, V., J. Hussner, I. Seibert, A. Stolzenburg, C.P. Sager, and H.E. Meyer Zu Schwabedissen. (2017). LST-3TM12 is a member of the OATP1B family and a functional transporter. Biochem Pharmacol. [Epub: Ahead of Print]
Martha, L., A. Nakata, S. Furuya, W. Liu, X. Zhang, K. Mizoi, and T. Ogihara. (2023). Transporter and metabolic enzyme-mediated intra-enteric circulation of SN-38, an active metabolite of irinotecan: A new concept. Biochem. Biophys. Res. Commun. 665: 19-25. [Epub: Ahead of Print]
Mayerl, S., M. Schmidt, D. Doycheva, V.M. Darras, S.S. Hüttner, A. Boelen, T.J. Visser, C. Kaether, H. Heuer, and J. von Maltzahn. (2018). Thyroid Hormone Transporters MCT8 and OATP1C1 Control Skeletal Muscle Regeneration. Stem Cell Reports. [Epub: Ahead of Print]
Mikkaichi, T., T. Suzuki, T. Onogawa, M. Tanemoto, H. Mizutamari, M. Okada, T. Chaki, S. Masuda, T. Tokui, N. Eto, M. Abe, F. Satoh, M. Unno, T. Hishinuma, K. Inui, S. Ito, J. Goto, and T. Abe. (2004). Isolation and characterization of a digoxin transporter and its rat homologue expressed in the kidney. Proc. Natl. Acad. Sci. USA 101: 3569-3574.
Mulenga, A., R. Khumthong, K.C. Chalaire, O. Strey, and P. Teel. (2008). Molecular and biological characterization of the Amblyomma americanum organic anion transporter polypeptide. J Exp Biol 211: 3401-3408.
Nakanishi, T., Y. Nakamura, and J. Umeno. (2021). Recent advances in studies of SLCO2A1 as a key regulator of the delivery of prostaglandins to their sites of action. Pharmacol Ther 223: 107803. [Epub: Ahead of Print]
Navrátilová, L., L. Applová, P. Horký, P. Mladěnka, P. Pávek, and F. Trejtnar. (2018). Interaction of soy isoflavones and their main metabolites with hOATP2B1 transporter. Naunyn Schmiedebergs Arch Pharmacol. [Epub: Ahead of Print]
Nele Bourgeois, M.A., S.L. Van Herck, P. Vancamp, J. Delbaere, C. Zevenbergen, S. Kersseboom, V.M. Darras, and T.J. Visser. (2016). CHARACTERIZATION OF CHICKEN THYROID HORMONE TRANSPORTERS. Endocrinology en20152025. [Epub: Ahead of Print]
Ni, C., X. Wang, J. Chen, S. Xu, W. Ye, and M. Hong. (2021). Leucine heptad motifs within transmembrane domains affect function and oligomerization of human organic anion transporting polypeptide 1B1. Biochim. Biophys. Acta. Biomembr 1863: 183554. [Epub: Ahead of Print]
Nigam, S.K. (2015). What do drug transporters really do? Nat Rev Drug Discov 14: 29-44.
Ohkura, N., Y. Shigetani, N. Yoshiba, K. Yoshiba, and T. Okiji. (2014). Prostaglandin transporting protein-mediated prostaglandin E2 transport in lipopolysaccharide-inflamed rat dental pulp. J Endod 40: 1112-1117.
Patik I., Kovacsics D., Nemet O., Gera M., Varady G., Stieger B., Hagenbuch B., Szakacs G. and Ozvegy-Laczka C. (2015). Functional expression of the 11 human Organic Anion Transporting Polypeptides in insect cells reveals that sodium fluorescein is a general OATP substrate. Biochem Pharmacol. 98(4):649-58.
Patrick PS., Lyons SK., Rodrigues TB. and Brindle KM. (2014). Oatp1 enhances bioluminescence by acting as a plasma membrane transporter for D-luciferin. Mol Imaging Biol. 16(5):626-34.
Phillips, C., S. Stamatovic, R. Keep, and A. Andjelkovic. (2023). Epigenetics and stroke: role of DNA methylation and effect of aging on blood-brain barrier recovery. Res Sq.
Popovic, M., R. Zaja, K. Fent, and T. Smital. (2013). Molecular characterization of zebrafish Oatp1d1 (Slco1d1), a novel organic anion-transporting polypeptide. J. Biol. Chem. 288: 33894-33911.
Prestin, K., S. Wolf, R. Feldtmann, J. Hussner, I. Geissler, C. Rimmbach, H.K. Kroemer, U. Zimmermann, and H.E. Meyer zu Schwabedissen. (2014). Transcriptional regulation of urate transportosome member SLC2A9 by nuclear receptor HNF4α. Am. J. Physiol. Renal Physiol 307: F1041-1051.
Qi, X., E. Wagenaar, W. Xu, K. Huang, and A.H. Schinkel. (2017). Ochratoxin A transport by the human breast cancer resistance protein (BCRP), multidrug resistance protein 2 (MRP2), and organic anion-transporting polypeptides 1A2, 1B1 and 2B1. Toxicol Appl Pharmacol 329: 18-25.
Rižner, T.L., T. Thalhammer, and C. Özvegy-Laczka. (2017). The Importance of Steroid Uptake and Intracrine Action in Endometrial and Ovarian Cancers. Front Pharmacol 8: 346.
Schäfer, A.M., O. Potterat, I. Seibert, O. Fertig, and H.E. Meyer Zu Schwabedissen. (2019). Hyperforin-Induced Activation of the Pregnane X Receptor Is Influenced by the Organic Anion-Transporting Polypeptide 2B1. Mol Pharmacol 95: 313-323.
Schuster, V.L. (1998). Molecular mechanisms of prostaglandin transport. Annu. Rev. Physiol. 60: 221-242.
Schuster, V.L. (2002). Prostaglandin transport. Prostaglandins Other Lipid Mediat 68-69: 633-647.
Shu, W.J., Z. Ma, X. Tian, and F. Wang. (2023). Near-Infrared Fluorescence Imaging of miRNA Using a Transmembrane Polypeptide-Based Genetic Reporter. Small Methods e2300990. [Epub: Ahead of Print]
Sreedharan, S., O. Stephansson, H.B. Schiöth, and R. Fredriksson. (2011). Long evolutionary conservation and considerable tissue specificity of several atypical solute carrier transporters. Gene 478: 11-18.
Sridhar, S.K., K.S. Abass, B. Gowthami, and N.R. Naveen. (2025). Beyond the obvious: targeting the SLC transportome and non-canonical drug transport mechanisms in cancer therapy. Invest New Drugs. [Epub: Ahead of Print]
Sugiyama, D., H. Kusuhara, H. Taniguchi, S. Ishikawa, Y. Nozaki, H. Aburatani, and Y. Sugiyama. (2003). Functional characterization of rat brain-specific organic anion transporter (Oatp14) at the blood-brain barrier. High affinity transporter for thyroxine. J. Biol. Chem. 278: 43489-43495.
Surrer, D.B., S. Schüsser, J. König, M.F. Fromm, and A. Gessner. (2024). Transport of aromatic amino acids l-tryptophan, l-tyrosine, and l-phenylalanine by the organic anion transporting polypeptide (OATP) 3A1. FEBS J. [Epub: Ahead of Print]
Svoboda, M., J. Riha, K. Wlcek, W. Jaeger, and T. Thalhammer. (2011). Organic anion transporting polypeptides (OATPs): regulation of expression and function. Curr Drug Metab 12: 139-153.
Sweet, D.H., D.S. Miller, J.B. Pritchard, Y. Fujiwara, D.R. Beier, and S.K. Nigam. (2002). Impaired organic anion transport in kidney and choroid plexus of organic anion transporter 3 (Oat3 (Slc22a8)) knockout mice. J. Biol. Chem. 277: 26934-26943.
Tian J., Keller MP., Oler AT., Rabaglia ME., Schueler KL., Stapleton DS., Broman AT., Zhao W., Kendziorski C., Yandell BS., Hagenbuch B., Broman KW. and Attie AD. (2015). Identification of the Bile Acid Transporter Slco1a6 as a Candidate Gene That Broadly Affects Gene Expression in Mouse Pancreatic Islets. Genetics. 201(3):1253-62.
Tirona, R.G., B.F. Leake, G. Merino, and R.B. Kim. (2001). Polymorphisms in OATP-C. Identification of multiple allelic variants associated with altered transport activity among European- and African-Americans. J. Biol. Chem. 276: 35669-35675.
Tonduru, A.K., S.K. Adla, K.M. Huttunen, T. Kronenberger, and A. Poso. (2022). Comparative Modelling of Organic Anion Transporting Polypeptides: Structural Insights and Comparison of Binding Modes. Molecules 27:.
Tsigelny, I.F., D. Kovalskyy, V.L. Kouznetsova, O. Balinskyi, Y. Sharikov, V. Bhatnagar, and S.K. Nigam. (2011). Conformational changes of the multispecific transporter organic anion transporter 1 (OAT1/SLC22A6) suggests a molecular mechanism for initial stages of drug and metabolite transport. Cell Biochem Biophys 61: 251-259.
Umair, M., M. Bilal, K. Shah, G. Said, and F. Ahmad. (2023). Homozygous Missense Variant in the Solute Carrier Organic Anion Transporter 2A1 () Gene Underlies Isolated Nail Clubbing. Genes (Basel) 14:.
van de Steeg, E., V. Stránecký, H. Hartmannová, L. Nosková, M. Hřebíček, E. Wagenaar, A. van Esch, D.R. de Waart, R.P. Oude Elferink, K.E. Kenworthy, E. Sticová, M. al-Edreesi, A.S. Knisely, S. Kmoch, M. Jirsa, and A.H. Schinkel. (2012). Complete OATP1B1 and OATP1B3 deficiency causes human Rotor syndrome by interrupting conjugated bilirubin reuptake into the liver. J Clin Invest 122: 519-528.
van Montfoort, J.E., T.E. Schmid, I.-D. Adler, P.J. Meier, and B. Hagenbuch. (2002). Functional characterization of the mouse organic-anion-transporting polypeptide 2. Biochim. Biophys. Acta 1564: 183-188.
Wagenaars, F., P. Cenijn, Z. Chen, M. Meima, M. Scholze, and T. Hamers. (2024). Two novel in vitro assays to screen chemicals for their capacity to inhibit thyroid hormone transmembrane transporter proteins OATP1C1 and OAT4. Arch Toxicol 98: 3019-3034.
Wang, P., R.B. Kim, J.R. Chowdhury, and A.W. Wolkoff. (2003). The human organic anion transport protein SLC21A6 is not sufficient for bilirubin transport. J. Biol. Chem. 278: 20695-20699.
Wang, T., Y. Wang, A. Montero-Pedrazuela, L. Prensa, A. Guadaño-Ferraz, and E. Rausell. (2023). Thyroid Hormone Transporters MCT8 and OATP1C1 Are Expressed in Projection Neuron.s and Interneurons of Basal Ganglia and Motor Thalamus in the Adult Human and Macaque Brains. Int J Mol Sci 24:.
Wang, X., J. Chen, J. Huang, and M. Hong. (2023). The Double-Leucine Motifs Affect Internalization, Stability, and Function of Organic Anion Transporting Polypeptide 1B1. Pharmaceutics 15:.
Wang, X., Y. Liang, Z. Fang, J. Huang, and M. Hong. (2019). The intracellular NPxY motif is critical in maintaining the function and expression of human organic anion transporting polypeptide 1B1. Biochim. Biophys. Acta. Biomembr 1861: 1189-1196.
Wang, Z., Y. Li, C.E. Villanueva, T. Peng, W. Han, Z. Bo, H. Zhang, B. Hagenbuch, and C. Gui. (2022). The Importance of Val386 in Transmembrane Domain 8 for the Activation of OATP1B3 by Epigallocatechin Gallate. J Agric Food Chem 70: 6552-6560.
Westholm, D.E., J.D. Marold, K.J. Viken, A.H. Duerst, G.W. Anderson, and J.N. Rumbley. (2010). Evidence of evolutionary conservation of function between the thyroxine transporter Oatp1c1 and major facilitator superfamily members. Endocrinology 151: 5941-5951.
Wu, M.R., H.M. Liu, C.W. Lu, W.H. Shen, I.J. Lin, L.W. Liao, Y.Y. Huang, M.J. Shieh, and J.K. Hsiao. (2018). Organic anion-transporting polypeptide 1B3 as a dual reporter gene for fluorescence and magnetic resonance imaging. FASEB J. 32: 1705-1715.
Wu, Y., F. Fang, Z. Wang, P. Wen, and J. Fan. (2021). The influence of recipient SLCO1B1 rs2291075 polymorphism on tacrolimus dose-corrected trough concentration in the early period after liver transplantation. Eur J Clin Pharmacol. [Epub: Ahead of Print]
Xiong, D., M. Lin, W. Xie, X. Zhang, L. Huang, L. Deng, X. Huang, W. Liu, and S. Tang. (2025). The SLCO4A1-Mediated Transmembrane Transport of Lysionotin Attenuates Acute Lung Injury Through Activating the AMPK/Nrf2 Signaling Pathway. Phytother Res. [Epub: Ahead of Print]
Yerushalmi, G.M., S. Markman, Y. Yung, E. Maman, S. Aviel-Ronen, R. Orvieto, E.Y. Adashi, and A. Hourvitz. (2016). The prostaglandin transporter (PGT) as a potential mediator of ovulation. Sci Transl Med 8: 338ra68.
Yu, Z. and G. You. (2024). Recent Advances on the Regulations of Organic Anion Transporters. Pharmaceutics 16:.
Yue, M., J. Yang, M. Jin, B. Steiert, Y. Xiang, H. Zhang, B. Hagenbuch, and C. Gui. (2019). Gly45 and Phe555 in Transmembrane Domains 1 and 10 Are Critical for the Activation of Organic Anion Transporting Polypeptide 1B3 by Epigallocatechin Gallate. J Agric Food Chem 67: 9079-9087.
Zada, D., E. Blitz, and L. Appelbaum. (2017). Zebrafish - An emerging model to explore thyroid hormone transporters and psychomotor retardation. Mol. Cell Endocrinol. [Epub: Ahead of Print]
Zhang, H.X., X. Zhao, Z. Yang, C.Y. Peng, R. Long, G.N. Li, J. Li, and Z.K. He. (2010). [OATP 1B1 T521C/A388G is an important polymorphism gene related to neonatal hyperbilirubinemia]. Zhonghua Er Ke Za Zhi 48: 650-655.
Zhang, L., V. Sarangi, M.F. Ho, I. Moon, K.R. Kalari, L. Wang, and R.M. Weinshilboum. (2021). : Application and Limitations of Deep Mutational Scanning for Genomic Missense Variant Function. Drug Metab Dispos. [Epub: Ahead of Print]
Zhang, Y., K.H. Boxberger, and B. Hagenbuch. (2017). Organic anion transporting polypeptide 1B3 can form homo- and hetero-oligomers. PLoS One 12: e0180257.